Organism: Pseudomonas putida (strain W619)

Sub-pathway: CDP-diacylglycerol from sn-glycerol 3-phosphate
Step 1 of 3: Glycerol-3-phosphate acyltransferase, gene plsB (PputW619_4098), UniProt B1JBS6, EC 2.3.1.15
  sn-glycerol 3-phosphate + an acyl-CoA = a 1-acyl-sn-glycero-3-phosphate + CoA [RHEA:15325]
  Location: Cell inner membrane; Peripheral membrane protein; Cytoplasmic side
  Evidence for the pathway: by sequence model

Pathway: CDP-diacylglycerol biosynthesis (phospholipid metabolism) in Pseudomonas putida (strain W619).
